Regulon: LexA2 regulon
Organism: Xanthomonas axonopodis pv. citri str. 306
Source: RegPrecise 3
Regulator type: Transcription factor
Regulation mode: repressor
Size: 4 genes in 1 operons
Method: comparative genomics reconstruction; positions are relative to the first gene's start codon
Biological process: SOS response
Effector: DNA damage
Regulator family: LexA
Regulator locus tag: XAC1196
Regulog: LexA2 - Xanthomonadales

Regulated operons:
- lexA2-imuA-imuB-dnaE2. Site: GTGTACAAATGTACAC at -42 (score 6.9). Genes: lexA2 (XAC1196): SOS-response repressor and protease LexA (EC 3.4.21.88); imuA (XAC1197): Predicted RecA/RadA recombinase; imuB (XAC1198): DNA polymerase-like protein PA0670; dnaE2 (XAC1199): DNA polymerase III alpha subunit (EC 2.7.7.7).
